Candidate Homo sapiens genes, from OCR of the figure and alias matching: BID, BAX, APAF1, BCL2, HTRA2, CASP3, XIAP, FADD

Caption: Apoptosis signalling pathways. Two important pathways of caspase activation exist in mammalian cells, one involving death receptor and the other involving mitochondria (see also text); (→ activation; ⊣ inhibition). The extrinsic cell death pathway (dotted line) is mediated by death receptors (the best studied death receptor is Fas).The binding of Fas ligand (FasL) leads to receptor activation. The Fas receptor contains a death domain (DD) in its cytoplasmic region which interacts with the adaptor protein (FADD), forming the DISC (Death-Inducing Signalling Complex). DISC formation results in the activation of caspase-8,-10 which in turn will activate downstream effector caspase (caspase-3,-7). In the mitochondrial pathway (continuous line), which is initiated by multiple forms of cellular stress, Bax and Bak are activated at mitochondria. Also, Bid (activated by caspase-8 cleaveage in extrinsic cell death pathway) activates Bax and Bak to mediate the release of cytochrome c in the cytosol. Cytochrome c and dATP trigger the assembly of the Apaf1-apoptosome, which recruits and activates caspase-9. This, in turn, cleaves and activates caspase-3. The activation of caspase-3, -7 is antagonized by IAPs, which in turn can be inhibited by Smac/DIABLO and Omi/HtrA2.
Paper: The Apoptosome: Emerging Insights and New Potential Targets for Drug Design. Marcello D’Amelio, et al. Pharm Res. 2008 Apr;25(4):740-751. PMC2279152, F1
Pathway figure: Apoptosis signalling pathways
